Organism: Mycobacterium sp. (strain JLS)

Member: Coproporphyrin III ferrochelatase, gene cpfC (Mjls_2495), UniProt A3PZF2, EC 4.99.1.9
  coproporphyrin III + Fe(2+) => Fe-coproporphyrin III + 2 H(+) [RHEA:49572]
  Location: Cytoplasm
  Evidence for the pathway: by sequence model

Pathway: protoheme biosynthesis (porphyrin-containing compound metabolism) in Mycobacterium sp. (strain JLS).
